Relations of Homo sapiens ELL in PhosphoSitePlus, through Pathway Commons

ELL has its phosphorylation controlled by MTOR [PMID 18669648, 19276368, 19369195, 19413330, 19664995, 20068231 and 11 more].